ethyl 6-(N-(2-chloro-4-fluorophenyl)sulfamoyl)cyclohex-1-ene-1-carboxylate
Rattus norvegicus, Comparative Toxicogenomics Database, MeSH C507035

Ethyl 6-(N-(2-chloro-4-fluorophenyl)sulfamoyl)cyclohex-1-ene-1-carboxylate results in decreased secretion of protein:
- Ccl2, Il6 (PMID 25343247)

Ethyl 6-(N-(2-chloro-4-fluorophenyl)sulfamoyl)cyclohex-1-ene-1-carboxylate results in decreased expression of mRNA:
- Ptgs2 (PMID 25343247)

Interactions in context:
- ethyl 6-(N-(2-chloro-4-fluorophenyl)sulfamoyl)cyclohex-1-ene-1-carboxylate inhibits the reaction [sodium arsenite results in increased expression of ACTA2 protein] (PMID 39083929)
- ethyl 6-(N-(2-chloro-4-fluorophenyl)sulfamoyl)cyclohex-1-ene-1-carboxylate inhibits the reaction [sodium arsenite results in increased expression of ALPL protein] (PMID 39083929)
- ethyl 6-(N-(2-chloro-4-fluorophenyl)sulfamoyl)cyclohex-1-ene-1-carboxylate inhibits the reaction [Lipopolysaccharides results in increased expression of BAX protein] (PMID 33677747)
- ethyl 6-(N-(2-chloro-4-fluorophenyl)sulfamoyl)cyclohex-1-ene-1-carboxylate inhibits the reaction [sodium arsenite results in increased expression of BAX protein] (PMID 39771102)
- ethyl 6-(N-(2-chloro-4-fluorophenyl)sulfamoyl)cyclohex-1-ene-1-carboxylate inhibits the reaction [sodium arsenite results in decreased expression of BCL2 protein] (PMID 39771102)
- ethyl 6-(N-(2-chloro-4-fluorophenyl)sulfamoyl)cyclohex-1-ene-1-carboxylate inhibits the reaction [Lipopolysaccharides results in increased expression of BDKRB1 protein] (PMID 29775649)
- ethyl 6-(N-(2-chloro-4-fluorophenyl)sulfamoyl)cyclohex-1-ene-1-carboxylate inhibits the reaction [sodium arsenite results in increased expression of CASP3 protein] (PMID 36988786, 39771102)
- ethyl 6-(N-(2-chloro-4-fluorophenyl)sulfamoyl)cyclohex-1-ene-1-carboxylate inhibits the reaction [sodium arsenite results in increased expression of CASP9 protein] (PMID 39771102)
- ethyl 6-(N-(2-chloro-4-fluorophenyl)sulfamoyl)cyclohex-1-ene-1-carboxylate inhibits the reaction [Cyclosporine results in increased expression of CCL2 mRNA] (PMID 27585667)
- ethyl 6-(N-(2-chloro-4-fluorophenyl)sulfamoyl)cyclohex-1-ene-1-carboxylate inhibits the reaction [sodium arsenite results in increased expression of COL1A1 protein] (PMID 39083929)
- ethyl 6-(N-(2-chloro-4-fluorophenyl)sulfamoyl)cyclohex-1-ene-1-carboxylate inhibits the reaction [sodium arsenite results in increased expression of COL4A1 protein] (PMID 39083929)
- ethyl 6-(N-(2-chloro-4-fluorophenyl)sulfamoyl)cyclohex-1-ene-1-carboxylate inhibits the reaction [Lipopolysaccharides results in increased expression of DDIT3 protein] (PMID 33677747)
- ethyl 6-(N-(2-chloro-4-fluorophenyl)sulfamoyl)cyclohex-1-ene-1-carboxylate inhibits the reaction [sodium arsenite results in increased expression of GOT1 protein] (PMID 39083929)
- ethyl 6-(N-(2-chloro-4-fluorophenyl)sulfamoyl)cyclohex-1-ene-1-carboxylate inhibits the reaction [sodium arsenite results in increased expression of GPT protein] (PMID 39083929)
- ethyl 6-(N-(2-chloro-4-fluorophenyl)sulfamoyl)cyclohex-1-ene-1-carboxylate inhibits the reaction [Lipopolysaccharides results in increased expression of HMGCR protein] (PMID 33677747)
- [cobaltiprotoporphyrin co-treated with ethyl 6-(N-(2-chloro-4-fluorophenyl)sulfamoyl)cyclohex-1-ene-1-carboxylate] results in increased expression of HMOX1 mRNA (PMID 25343247)
- ethyl 6-(N-(2-chloro-4-fluorophenyl)sulfamoyl)cyclohex-1-ene-1-carboxylate inhibits the reaction [Lipopolysaccharides results in increased expression of HSPA5 protein] (PMID 33677747)
- ethyl 6-(N-(2-chloro-4-fluorophenyl)sulfamoyl)cyclohex-1-ene-1-carboxylate inhibits the reaction [sodium arsenite results in decreased expression of IL10 protein] (PMID 39083929)
- ethyl 6-(N-(2-chloro-4-fluorophenyl)sulfamoyl)cyclohex-1-ene-1-carboxylate inhibits the reaction [sodium arsenite results in decreased secretion of IL10 protein] (PMID 39771102)
- ethyl 6-(N-(2-chloro-4-fluorophenyl)sulfamoyl)cyclohex-1-ene-1-carboxylate inhibits the reaction [Glucose results in increased secretion of IL1B protein] (PMID 30031708)
- ethyl 6-(N-(2-chloro-4-fluorophenyl)sulfamoyl)cyclohex-1-ene-1-carboxylate inhibits the reaction [sodium arsenite results in increased expression of IL1B protein] (PMID 36988786, 39083929)
- ethyl 6-(N-(2-chloro-4-fluorophenyl)sulfamoyl)cyclohex-1-ene-1-carboxylate inhibits the reaction [sodium arsenite results in increased secretion of IL1B protein] (PMID 39771102)
- ethyl 6-(N-(2-chloro-4-fluorophenyl)sulfamoyl)cyclohex-1-ene-1-carboxylate inhibits the reaction [tetrachlorobenzoquinone results in increased expression of IL1B mRNA] (PMID 28238930)
- ethyl 6-(N-(2-chloro-4-fluorophenyl)sulfamoyl)cyclohex-1-ene-1-carboxylate inhibits the reaction [tetrachlorobenzoquinone results in increased expression of IL1B protein] (PMID 28238930)
- ethyl 6-(N-(2-chloro-4-fluorophenyl)sulfamoyl)cyclohex-1-ene-1-carboxylate inhibits the reaction [Glucose results in increased secretion of IL6 protein] (PMID 30031708)
- ethyl 6-(N-(2-chloro-4-fluorophenyl)sulfamoyl)cyclohex-1-ene-1-carboxylate inhibits the reaction [sodium arsenite results in increased expression of IL6 protein] (PMID 36988786, 39083929)
- ethyl 6-(N-(2-chloro-4-fluorophenyl)sulfamoyl)cyclohex-1-ene-1-carboxylate inhibits the reaction [sodium arsenite results in increased secretion of IL6 protein] (PMID 39771102)
- ethyl 6-(N-(2-chloro-4-fluorophenyl)sulfamoyl)cyclohex-1-ene-1-carboxylate inhibits the reaction [tetrachlorobenzoquinone results in increased expression of IL6 mRNA] (PMID 28238930)
- ethyl 6-(N-(2-chloro-4-fluorophenyl)sulfamoyl)cyclohex-1-ene-1-carboxylate inhibits the reaction [tetrachlorobenzoquinone results in increased expression of IL6 protein] (PMID 28238930)
- ethyl 6-(N-(2-chloro-4-fluorophenyl)sulfamoyl)cyclohex-1-ene-1-carboxylate inhibits the reaction [Lipopolysaccharides results in increased phosphorylation of JUN protein] (PMID 33677747)
- ethyl 6-(N-(2-chloro-4-fluorophenyl)sulfamoyl)cyclohex-1-ene-1-carboxylate inhibits the reaction [Lipopolysaccharides results in increased expression of LDLR protein] (PMID 33677747)
- ethyl 6-(N-(2-chloro-4-fluorophenyl)sulfamoyl)cyclohex-1-ene-1-carboxylate inhibits the reaction [Lipopolysaccharides results in increased expression of MYD88 protein] (PMID 34041764)
- ethyl 6-(N-(2-chloro-4-fluorophenyl)sulfamoyl)cyclohex-1-ene-1-carboxylate inhibits the reaction [sodium arsenite results in increased expression of MYD88 protein] (PMID 36988786, 39083929)
- ethyl 6-(N-(2-chloro-4-fluorophenyl)sulfamoyl)cyclohex-1-ene-1-carboxylate inhibits the reaction [sodium arsenite results in increased expression of and results in increased phosphorylation of NFKB1 protein] (PMID 39083929, 39771102)
- ethyl 6-(N-(2-chloro-4-fluorophenyl)sulfamoyl)cyclohex-1-ene-1-carboxylate inhibits the reaction [sodium arsenite results in increased phosphorylation of NFKBIA protein] (PMID 36988786)
- ethyl 6-(N-(2-chloro-4-fluorophenyl)sulfamoyl)cyclohex-1-ene-1-carboxylate inhibits the reaction [sodium arsenite results in decreased expression of NIS protein] (PMID 39771102)
- ethyl 6-(N-(2-chloro-4-fluorophenyl)sulfamoyl)cyclohex-1-ene-1-carboxylate inhibits the reaction [Glucose results in increased expression of NLRP3 protein] (PMID 30031708)
- ethyl 6-(N-(2-chloro-4-fluorophenyl)sulfamoyl)cyclohex-1-ene-1-carboxylate inhibits the reaction [Lipopolysaccharides results in increased expression of NOS2 protein] (PMID 29775649)
- cobaltiprotoporphyrin promotes the reaction [ethyl 6-(N-(2-chloro-4-fluorophenyl)sulfamoyl)cyclohex-1-ene-1-carboxylate results in decreased expression of PTGS2 mRNA] (PMID 25343247)
- ethyl 6-(N-(2-chloro-4-fluorophenyl)sulfamoyl)cyclohex-1-ene-1-carboxylate inhibits the reaction [Lipopolysaccharides results in increased expression of PTGS2 protein] (PMID 29775649)
- ethyl 6-(N-(2-chloro-4-fluorophenyl)sulfamoyl)cyclohex-1-ene-1-carboxylate promotes the reaction [cobaltiprotoporphyrin results in decreased expression of PTGS2 mRNA] (PMID 25343247)
- ethyl 6-(N-(2-chloro-4-fluorophenyl)sulfamoyl)cyclohex-1-ene-1-carboxylate inhibits the reaction [cobaltiprotoporphyrin results in increased phosphorylation of RELA protein] (PMID 25343247)
- ethyl 6-(N-(2-chloro-4-fluorophenyl)sulfamoyl)cyclohex-1-ene-1-carboxylate inhibits the reaction [Glucose results in increased phosphorylation of RELA protein] (PMID 30031708)
- ethyl 6-(N-(2-chloro-4-fluorophenyl)sulfamoyl)cyclohex-1-ene-1-carboxylate inhibits the reaction [sodium arsenite results in increased expression of and results in increased phosphorylation of RELA protein] (PMID 39083929, 39771102)
- ethyl 6-(N-(2-chloro-4-fluorophenyl)sulfamoyl)cyclohex-1-ene-1-carboxylate inhibits the reaction [sodium arsenite results in increased phosphorylation of RELA protein] (PMID 36988786)
- ethyl 6-(N-(2-chloro-4-fluorophenyl)sulfamoyl)cyclohex-1-ene-1-carboxylate inhibits the reaction [Lipopolysaccharides results in increased expression of SCAP protein] (PMID 33677747)
- ethyl 6-(N-(2-chloro-4-fluorophenyl)sulfamoyl)cyclohex-1-ene-1-carboxylate inhibits the reaction [Lipopolysaccharides results in increased expression of SREBF2 protein] (PMID 33677747)
- ethyl 6-(N-(2-chloro-4-fluorophenyl)sulfamoyl)cyclohex-1-ene-1-carboxylate inhibits the reaction [sodium arsenite results in increased expression of TAK1 protein] (PMID 39083929)
- ethyl 6-(N-(2-chloro-4-fluorophenyl)sulfamoyl)cyclohex-1-ene-1-carboxylate inhibits the reaction [sodium arsenite results in decreased expression of TG protein] (PMID 39771102)
- ethyl 6-(N-(2-chloro-4-fluorophenyl)sulfamoyl)cyclohex-1-ene-1-carboxylate inhibits the reaction [Lipopolysaccharides results in increased expression of TLR4 protein] (PMID 34041764)
- ethyl 6-(N-(2-chloro-4-fluorophenyl)sulfamoyl)cyclohex-1-ene-1-carboxylate inhibits the reaction [sodium arsenite results in increased expression of TLR4 protein] (PMID 36988786, 39083929)
- ethyl 6-(N-(2-chloro-4-fluorophenyl)sulfamoyl)cyclohex-1-ene-1-carboxylate inhibits the reaction [Glucose results in increased secretion of TNF protein] (PMID 30031708)
- ethyl 6-(N-(2-chloro-4-fluorophenyl)sulfamoyl)cyclohex-1-ene-1-carboxylate inhibits the reaction [sodium arsenite results in increased expression of TNF protein] (PMID 36988786, 39083929)
- ethyl 6-(N-(2-chloro-4-fluorophenyl)sulfamoyl)cyclohex-1-ene-1-carboxylate inhibits the reaction [sodium arsenite results in increased secretion of TNF protein] (PMID 39771102)
- ethyl 6-(N-(2-chloro-4-fluorophenyl)sulfamoyl)cyclohex-1-ene-1-carboxylate inhibits the reaction [tetrachlorobenzoquinone results in increased expression of TNF mRNA] (PMID 28238930)
- ethyl 6-(N-(2-chloro-4-fluorophenyl)sulfamoyl)cyclohex-1-ene-1-carboxylate inhibits the reaction [tetrachlorobenzoquinone results in increased expression of TNF protein] (PMID 28238930)
- ethyl 6-(N-(2-chloro-4-fluorophenyl)sulfamoyl)cyclohex-1-ene-1-carboxylate inhibits the reaction [sodium arsenite results in decreased expression of TPO protein] (PMID 39771102)
- ethyl 6-(N-(2-chloro-4-fluorophenyl)sulfamoyl)cyclohex-1-ene-1-carboxylate inhibits the reaction [sodium arsenite results in increased expression of TRAF6 protein] (PMID 39083929)
- ethyl 6-(N-(2-chloro-4-fluorophenyl)sulfamoyl)cyclohex-1-ene-1-carboxylate inhibits the reaction [sodium arsenite results in increased expression of TSHR protein] (PMID 39771102)
- ethyl 6-(N-(2-chloro-4-fluorophenyl)sulfamoyl)cyclohex-1-ene-1-carboxylate inhibits the reaction [Lipopolysaccharides results in decreased expression of UBE2I protein] (PMID 33677747)
- ethyl 6-(N-(2-chloro-4-fluorophenyl)sulfamoyl)cyclohex-1-ene-1-carboxylate inhibits the reaction [sodium arsenite results in increased expression of VIM protein] (PMID 39083929)

Effects on cell and tissue processes:
- ethyl 6-(N-(2-chloro-4-fluorophenyl)sulfamoyl)cyclohex-1-ene-1-carboxylate inhibits the reaction [Lipopolysaccharides results in increased apoptotic process], in Portal Vein, Endothelium (PMID 33677747)
- ethyl 6-(N-(2-chloro-4-fluorophenyl)sulfamoyl)cyclohex-1-ene-1-carboxylate inhibits the reaction [sodium arsenite results in increased apoptotic process], in Liver, Cell Line, Transformed (PMID 36988786)
- ethyl 6-(N-(2-chloro-4-fluorophenyl)sulfamoyl)cyclohex-1-ene-1-carboxylate inhibits the reaction [Glucose results in increased cell population proliferation], in Mesangial Cells, Cell Line (PMID 30031708)
- ethyl 6-(N-(2-chloro-4-fluorophenyl)sulfamoyl)cyclohex-1-ene-1-carboxylate inhibits the reaction [[Lipopolysaccharides affects cholesterol metabolic process] which results in increased abundance of Cholesterol], in Portal Vein, Endothelium (PMID 33677747)
- ethyl 6-(N-(2-chloro-4-fluorophenyl)sulfamoyl)cyclohex-1-ene-1-carboxylate inhibits the reaction [sodium arsenite results in decreased cholinesterase activity], in Blood, Serum (PMID 39083929)
- ethyl 6-(N-(2-chloro-4-fluorophenyl)sulfamoyl)cyclohex-1-ene-1-carboxylate inhibits the reaction [Glucose results in increased lipid catabolic process], in Mesangial Cells, Cell Line (PMID 30031708)
- ethyl 6-(N-(2-chloro-4-fluorophenyl)sulfamoyl)cyclohex-1-ene-1-carboxylate inhibits the reaction [sodium arsenite results in increased positive regulation of apoptotic process], in Thyroid Gland (PMID 39771102)
- ethyl 6-(N-(2-chloro-4-fluorophenyl)sulfamoyl)cyclohex-1-ene-1-carboxylate inhibits the reaction [[perfluorooctane sulfonic acid results in increased secretion of Biological Factors] which results in increased positive regulation of cell population proliferation], in Hepatic Stellate Cells, Cell Line, Transformed (PMID 34990082)
- ethyl 6-(N-(2-chloro-4-fluorophenyl)sulfamoyl)cyclohex-1-ene-1-carboxylate inhibits the reaction [sodium arsenite results in increased positive regulation of inflammatory response], in Thyroid Gland (PMID 39771102)
- ethyl 6-(N-(2-chloro-4-fluorophenyl)sulfamoyl)cyclohex-1-ene-1-carboxylate results in decreased positive regulation of macrophage chemotaxis, in Islets of Langerhans, Cells, Cultured (PMID 25343247)
- ethyl 6-(N-(2-chloro-4-fluorophenyl)sulfamoyl)cyclohex-1-ene-1-carboxylate inhibits the reaction [Lipopolysaccharides results in increased positive regulation of nitric oxide biosynthetic process], in Heart, Fibroblasts (PMID 29775649)
- ethyl 6-(N-(2-chloro-4-fluorophenyl)sulfamoyl)cyclohex-1-ene-1-carboxylate inhibits the reaction [Lipopolysaccharides results in increased positive regulation of prostaglandin secretion], in Heart, Fibroblasts (PMID 29775649)
- ethyl 6-(N-(2-chloro-4-fluorophenyl)sulfamoyl)cyclohex-1-ene-1-carboxylate inhibits the reaction [[Lipopolysaccharides results in increased positive regulation of prostaglandin secretion] which results in increased secretion of 6-Ketoprostaglandin F1 alpha], in Heart, Fibroblasts (PMID 29775649)
- cobaltiprotoporphyrin promotes the reaction [ethyl 6-(N-(2-chloro-4-fluorophenyl)sulfamoyl)cyclohex-1-ene-1-carboxylate results in decreased positive regulation of reactive oxygen species biosynthetic process], in Islets of Langerhans, Cells, Cultured (PMID 25343247)
- ethyl 6-(N-(2-chloro-4-fluorophenyl)sulfamoyl)cyclohex-1-ene-1-carboxylate promotes the reaction [cobaltiprotoporphyrin results in decreased positive regulation of reactive oxygen species biosynthetic process], in Islets of Langerhans, Cells, Cultured (PMID 25343247)
- ethyl 6-(N-(2-chloro-4-fluorophenyl)sulfamoyl)cyclohex-1-ene-1-carboxylate results in decreased positive regulation of reactive oxygen species biosynthetic process, in Islets of Langerhans, Cells, Cultured (PMID 25343247)
- ethyl 6-(N-(2-chloro-4-fluorophenyl)sulfamoyl)cyclohex-1-ene-1-carboxylate inhibits the reaction [Glucose results in increased reactive oxygen species biosynthetic process], in Mesangial Cells, Cell Line (PMID 30031708)
- ethyl 6-(N-(2-chloro-4-fluorophenyl)sulfamoyl)cyclohex-1-ene-1-carboxylate inhibits the reaction [Glucose results in decreased superoxide dismutase activity], in Mesangial Cells, Cell Line (PMID 30031708)
